Target: hsa-miR-424-5p
Organism: Homo sapiens
Identifier: MIMAT0001341

Regulation collected from pathway and interaction resources:
SPI1 (Transcription factor PU.1) induces transcription of hsa-miR-424-5p [TransmiR; PMID 18056638, 20972335]
CEBPB (CCAAT/enhancer-binding protein beta) represses transcription of hsa-miR-424-5p [TransmiR; PMID 23724129]
EHF (ETS homologous factor) represses transcription of hsa-miR-424-5p [TransmiR; PMID 27820701]
HDAC1 (Histone deacetylase 1) represses transcription of hsa-miR-424-5p [TransmiR; PMID 23724129]
HDAC2 (Histone deacetylase 2) represses transcription of hsa-miR-424-5p [TransmiR; PMID 23724129]
HIF1A (Hypoxia-inducible factor 1-alpha) induces transcription of hsa-miR-424-5p [TransmiR; PMID 20972335]
MEF2A (Myocyte-specific enhancer factor 2A) induces transcription of hsa-miR-424-5p [TransmiR; PMID 25336633]
MEF2C (Myocyte-specific enhancer factor 2C) induces transcription of hsa-miR-424-5p [TransmiR; PMID 25336633]
NFKB1 (Nuclear factor NF-kappa-B p105 subunit) represses transcription of hsa-miR-424-5p [TransmiR; PMID 23724129]
SIRT1 (NAD-dependent protein deacetylase sirtuin-1) represses transcription of hsa-miR-424-5p [TransmiR; PMID 23724129]
SMAD3 (SMAD family member 3) induces transcription of hsa-miR-424-5p [TransmiR; PMID 24636986]
SMAD4 (SMAD family member 4) induces transcription of hsa-miR-424-5p [TransmiR; PMID 24636986]
SOX2 (Transcription factor SOX-2) represses transcription of hsa-miR-424-5p [TransmiR; PMID 25156079]
TGFB1 (Transforming growth factor beta-1 proprotein) induces transcription of hsa-miR-424-5p [TransmiR; PMID 25266660]